Reactions and enzymes of one metabolic pathway
1. electron-transfer quinone + sn-glycerol 3-phosphate = electron-transfer quinol + glycerone phosphate
   enzyme: glycerol-3-phosphate dehydrogenase (EC 1.1.5.3) [Homo sapiens GPD2; Mus musculus Gpd2; Saccharomyces cerevisiae S288C GUT2; Escherichia coli K-12 glpA, glpB, glpD; Arabidopsis thaliana SDP6; Bacillus subtilis subsp. subtilis str. 168 glpD]
   note: natural substrates
   ids: MetaCyc RXN-15745
2. ATP + glycerol = ADP + sn-glycerol 3-phosphate
   enzyme: glycerol kinase (EC 2.7.1.30) [Homo sapiens GK2, GK3, GK5, GK; Mus musculus Gk2, Gk5, Gk; Saccharomyces cerevisiae S288C GUT1; Escherichia coli K-12 glpK; Arabidopsis thaliana GLPK; Bacillus subtilis subsp. subtilis str. 168 glpK]; acetate kinase (EC 2.7.2.1) [Escherichia coli K-12 ackA, eutP, eutQ; Bacillus subtilis subsp. subtilis str. 168 ackA]
   note: natural substrates
   ids: KEGG R00847; MetaCyc GLYCEROL-KIN-RXN; SABIO-RK 99; BRENDA BR47770
3. glycerol = glycerol
   enzyme: no enzyme assigned
   note: natural substrates
   ids: MetaCyc TRANS-RXN-131
Gene names in square brackets are Swiss-Prot proteins with that EC number.

Pathway: glycerol degradation I (MetaCyc pathway; reactions matched in BKMS-react)